Tumour Cell Invasion and Migration (SBML model, repository KevinJChen/cellcollective)

Publication: PMID 26528548

Understanding the etiology of metastasis is very important in clinical perspective, since it is estimated that metastasis accounts for 90% of cancer patient mortality. Metastasis results from a sequence of multiple steps including invasion and migration. The early stages of metastasis are tightly controlled in normal cells and can be drastically affected by malignant mutations; therefore, they might constitute the principal determinants of the overall metastatic rate even if the later stages take long to occur. To elucidate the role of individual mutations or their combinations affecting the metastatic development, a logical model has been constructed that recapitulates published experimental results of known gene perturbations on local invasion and migration processes, and predict the effect of not yet experimentally assessed mutations. The model has been validated using experimental data on transcriptome dynamics following TGF-β-dependent induction of Epithelial to Mesenchymal Transition in lung cancer cell lines. A method to associate gene expression profiles with different stable state solutions of the logical model has been developed for that purpose. In addition, we have systematically predicted alleviating (masking) and synergistic pairwise genetic interactions between the genes composing the model with respect to the probability of acquiring the metastatic phenotype. We focused on several unexpected synergistic genetic interactions leading to theoretically very high metastasis probability. Among them, the synergistic combination of Notch overexpression and p53 deletion shows one of the strongest effects, which is in agreement with a recent published experiment in a mouse model of gut cancer. The mathematical model can recapitulate experimental mutations in both cell line and mouse models. Furthermore, the model predicts new gene perturbations that affect the early steps of metastasis underlying potential intervention points for innovative therapeutic strategies in oncology.

Compartments: extracellular; cytosol

Species
- ECM [extracellular]: symbol S_26; fixed. Extracellular Matrix
- DNAdamage [extracellular]: symbol S_28; fixed. DNA damage
- miR34 [cytosol]: symbol S_1; initial 0; levels 0-1. microRNA 34
- DKK1 [cytosol]: symbol S_2; initial 0; levels 0-1. Name: Dickkopf-related protein 1 Gene Name: DKK1 UNIPROT ID: O94907 Gene ID: 22943
- TGFbeta [cytosol]: symbol S_3; initial 0; levels 0-1. Name: Transforming growth factor beta-1 Gene Name: TGFB1 UNIPROT ID: P01137 Gene ID: 7040
- SNAI1 [cytosol]: symbol S_4; initial 0; levels 0-1. Name: Zinc finger protein SNAI1 Gene Name: SNAI1 UNIPROT ID: O95863 Gene ID: 6615
- SMAD [cytosol]: symbol S_5; initial 0; levels 0-1. Name: Mothers against decapentaplegic homolog 3 Gene Name: SMAD3 UNIPROT ID: P84022 Gene ID: 4088
- miR200 [cytosol]: symbol S_6; initial 0; levels 0-1. microRNA 200
- EMT [cytosol]: symbol S_7; initial 0; levels 0-1. Epithelial to Mesenchymal Transition Morphological change epithelial cells undergo in order to gain motility.
- AKT2 [cytosol]: symbol S_8; initial 0; levels 0-1. Name: RAC-beta serine/threonine-protein kinase Gene Name: AKT2 UNIPROT ID: P31751 Gene ID: 208
- ZEB1 [cytosol]: symbol S_9; initial 0; levels 0-1. Name: Zinc finger E-box-binding homeobox 1 Gene Name: ZEB1 UNIPROT ID: P37275 Gene ID: 6935
- ZEB2 [cytosol]: symbol S_10; initial 0; levels 0-1. Name: Zinc finger E-box-binding homeobox 2 Gene Name: ZEB2 UNIPROT ID: O60315 Gene ID: 9839
- CellCycleArrest [cytosol]: symbol S_11; initial 0; levels 0-1. This node represents when a cell has stopped progressing through the cell cycle.
- p53 [cytosol]: symbol S_12; initial 0; levels 0-1. Name: Cellular tumor antigen p53 Gene Name: TP53 UNIPROT ID: P04637 Gene ID: 7157
- NICD [cytosol]: symbol S_13; initial 0; levels 0-1. Intracellular domain of the Notch receptor Name: Neurogenic locus notch homolog protein 1 Gene: NOTCH1 UniProtKB: P46531
- TWIST1 [cytosol]: symbol S_14; initial 0; levels 0-1. Name: Twist-related protein 1 Gene Name: TWIST1 UNIPROT ID: Q15672 Gene ID: 7291
- p21 [cytosol]: symbol S_15; initial 0; levels 0-1. Name: Cyclin-dependent kinase inhibitor 1 Gene Name: CDKN1A UNIPROT ID: P38936 Gene ID: 1026
- ERK [cytosol]: symbol S_16; initial 0; levels 0-1
- Migration [cytosol]: symbol S_17; initial 0; levels 0-1. Migration is a stage of cancer development whereby motile cancer cells spread to other parts of the body.
- CDH2 [cytosol]: symbol S_18; initial 0; levels 0-1. Name: Cadherin-2 Gene Name: CDH2 UNIPROT ID: P19022 Gene ID: 1000
- p63 [cytosol]: symbol S_19; initial 0; levels 0-1. Name: Tumor protein 63 Gene Name: TP63 UNIPROT ID: Q9H3D4 Gene ID: 8626
- VIM [cytosol]: symbol S_20; initial 0; levels 0-1. Name: Vimentin Gene Name: VIM UNIPROT ID: P08670 Gene ID: 7431
- AKT1 [cytosol]: symbol S_21; initial 0; levels 0-1. Gene ID: 207 Name: RAC-alpha serine/threonine-protein kinase Gene Name: AKT1 UNIPROT ID: P31749
- Apoptosis [cytosol]: symbol S_22; initial 0; levels 0-1. Programmed cell death
- miR203 [cytosol]: symbol S_23; initial 0; levels 0-1. microRNA 203
- p73 [cytosol]: symbol S_24; initial 0; levels 0-1. Name: Tumor protein p73 Gene Name: TP73 UNIPROT ID: O15350 Gene ID: 7161
- CDH1 [cytosol]: symbol S_25; initial 0; levels 0-1. Name: Cadherin-1 Gene Name: CDH1 UNIPROT ID: P12830 Gene ID: 999
- Metastasis [cytosol]: symbol S_27; initial 0; levels 0-1. Metastasis is the final stage of cancer development whereby secondary tumors in distant organs have formed.
- SNAI2 [cytosol]: symbol S_29; initial 0; levels 0-1. Name: Zinc finger protein SNAI2 Gene Name: SNAI2 UNIPROT ID: O43623 Gene ID: 6591
- CTNNB1 [cytosol]: symbol S_30; initial 0; levels 0-1. Name: Catenin beta-1 Gene Name: CTNNB1 UNIPROT ID: P35222 Gene ID: 1499
- GF [cytosol]: symbol S_31; initial 0; levels 0-1. Growth Factors
- Invasion [cytosol]: symbol S_32; initial 0; levels 0-1. Invasion is a stage of cancer development whereby motile cancer cells pass through the basement membrane and extracellular matrix.

Logical rules
- miR34 [cytosol]: level 1 if S_8 = 1 and not (S_10 = 1) and not (S_4 = 1) and not (S_9 = 1) and (S_24 = 1 or S_12 = 1) and not (S_19 = 1 or S_21 = 1); otherwise 0
   inputs: AKT2 [cytosol] (activates), ZEB2 [cytosol] (inhibits), p63 [cytosol] (inhibits), p73 [cytosol] (activates), SNAI1 [cytosol] (inhibits), AKT1 [cytosol] (inhibits), p53 [cytosol] (activates), ZEB1 [cytosol] (inhibits)
   When SNAI1, ZEB1, and ZEB2 are inactive, AKT2 activates miR34 in the presence of either p53 or p73. AKT1 and p63 are both inhibitors of miR34 that express dominance over AKT2.
- DKK1 [cytosol]: level 1 if S_13 = 1 or S_30 = 1; otherwise 0
   inputs: CTNNB1 [cytosol] (activates), NICD [cytosol] (activates)
   DKK1 is activated by CTNNB1 and NICD.
- TGFbeta [cytosol]: level 1 if S_13 = 1 and not (S_30 = 1) or S_26 = 1 and not (S_30 = 1); otherwise 0
   inputs: ECM [extracellular] (activates), CTNNB1 [cytosol] (inhibits), NICD [cytosol] (activates)
   ECM and NICD are positive regulators of TGFbeta. CTNNB1 downregulates TGFbeta and is dominant to ECM and NICD.
- SNAI1 [cytosol]: level 1 if S_14 = 1 and not (S_23 = 1 or S_1 = 1 or S_30 = 1 or S_12 = 1) or S_13 = 1 and not (S_23 = 1 or S_1 = 1 or S_30 = 1 or S_12 = 1); otherwise 0
   inputs: miR34 [cytosol] (inhibits), TWIST1 [cytosol] (activates), miR203 [cytosol] (inhibits), CTNNB1 [cytosol] (inhibits), p53 [cytosol] (inhibits), NICD [cytosol] (activates)
   TWIST1 and NICD activate SNAI1. CTNNB1, p53, miR203, and miR34 are negative regulators of SNAI1 which hold dominance over NICD and TWIST1.
- SMAD [cytosol]: level 1 if S_3 = 1 and not (S_6 = 1 or S_23 = 1); otherwise 0
   inputs: TGFbeta [cytosol] (activates), miR203 [cytosol] (inhibits), miR200 [cytosol] (inhibits)
   SMAD is activated by TGFbeta. SMAD is also inhibited by miR200 and miR203, which are dominant to TGFbeta.
- miR200 [cytosol]: level 1 if S_24 = 1 and not (S_4 = 1 or S_10 = 1 or S_9 = 1 or S_29 = 1 or S_8 = 1) or S_12 = 1 and not (S_4 = 1 or S_10 = 1 or S_9 = 1 or S_29 = 1 or S_8 = 1) or S_19 = 1 and not (S_4 = 1 or S_10 = 1 or S_9 = 1 or S_29 = 1 or S_8 = 1); otherwise 0
   inputs: ZEB2 [cytosol] (inhibits), AKT2 [cytosol] (inhibits), p63 [cytosol] (activates), p73 [cytosol] (activates), SNAI1 [cytosol] (inhibits), p53 [cytosol] (activates), ZEB1 [cytosol] (inhibits), SNAI2 [cytosol] (inhibits)
   p53, p63, and p73 all upregulate miR200. AKT2, SNAI1, SNAI2, ZEB1, and ZEB2 all inhibit miR200 and express dominance over p53, p63, and p73.
- EMT [cytosol]: level 1 if S_18 = 1 and not (S_25 = 1); otherwise 0
   inputs: CDH1 [cytosol] (inhibits), CDH2 [cytosol] (activates)
   EMT is activated by CDH2 and inhibited by CDH1, which expresses dominance over CDH2.
- AKT2 [cytosol]: level 1 if S_14 = 1 and (S_3 = 1 or S_18 = 1 or S_31 = 1) and not (S_1 = 1) and not (S_23 = 1) and not (S_12 = 1); otherwise 0
   inputs: TGFbeta [cytosol] (activates), miR34 [cytosol] (inhibits), TWIST1 [cytosol] (activates), CDH2 [cytosol] (activates), miR203 [cytosol] (inhibits), GF [cytosol] (activates), p53 [cytosol] (inhibits)
   When miR203, miR34, and p53 are all inactive, TWIST1 activates AKT2 in conjunction with either CDH2, GF, or TGFbeta.
- ZEB1 [cytosol]: level 1 if S_13 = 1 and not (S_6 = 1) or S_14 = 1 and S_4 = 1 and not (S_6 = 1) or S_29 = 1 and not (S_6 = 1) or S_30 = 1 and not (S_6 = 1); otherwise 0
   inputs: TWIST1 [cytosol] (activates), SNAI1 [cytosol] (activates), CTNNB1 [cytosol] (activates), miR200 [cytosol] (inhibits), SNAI2 [cytosol] (activates), NICD [cytosol] (activates)
   SNAI2, NICD, and CTNNB1 upregulate ZEB1. TWIST1 also activates ZEB1, but only in the presence of SNAI1. miR200 is a negative regulator of ZEB1 which expresses dominance over CTNNB1, NICD, SNAI2, and TWIST1.
- ZEB2 [cytosol]: level 1 if S_29 = 1 and S_14 = 1 and not (S_23 = 1 or S_6 = 1) or S_13 = 1 and not (S_23 = 1 or S_6 = 1) or S_4 = 1 and not (S_23 = 1 or S_6 = 1); otherwise 0
   inputs: TWIST1 [cytosol] (activates), miR203 [cytosol] (inhibits), SNAI1 [cytosol] (activates), SNAI2 [cytosol] (activates), miR200 [cytosol] (inhibits), NICD [cytosol] (activates)
   SNAI2 activates ZEB2 in conjunction with TWIST1. SNAI1 and NICD also upregulate ZEB2. miR200 and miR203 are inhibitors of ZEB2 which express dominance over SNAI1, SNAI2, and NICD.
- CellCycleArrest [cytosol]: level 1 if S_15 = 1 and not (S_21 = 1) or S_1 = 1 and not (S_21 = 1) or S_10 = 1 and not (S_21 = 1) or S_6 = 1 and not (S_21 = 1) or S_23 = 1 and not (S_21 = 1); otherwise 0
   inputs: miR34 [cytosol] (activates), ZEB2 [cytosol] (activates), miR203 [cytosol] (activates), AKT1 [cytosol] (inhibits), p21 [cytosol] (activates), miR200 [cytosol] (activates)
   ZEB2, p21, miR34, miR200, and miR203 all activate CellCycleArrest. AKT1 is an inhibitor of CellCycleArrest that is dominant over ZEB2, p21, miR34, miR200, and miR203.
- p53 [cytosol]: level 1 if S_1 = 1 and not (S_8 = 1 or S_24 = 1 or S_29 = 1 or S_21 = 1) or S_28 = 1 and not (S_8 = 1 or S_24 = 1 or S_29 = 1 or S_21 = 1) or S_30 = 1 and not (S_8 = 1 or S_24 = 1 or S_29 = 1 or S_21 = 1) or S_13 = 1 and not (S_8 = 1 or S_24 = 1 or S_29 = 1 or S_21 = 1); otherwise 0
   inputs: miR34 [cytosol] (activates), AKT2 [cytosol] (inhibits), p73 [cytosol] (inhibits), AKT1 [cytosol] (inhibits), DNAdamage [extracellular] (activates), CTNNB1 [cytosol] (activates), SNAI2 [cytosol] (inhibits), NICD [cytosol] (activates)
   CTNNB1, DNAdamage, miR34, and NICD all activate p53. SNAI2, p73, AKT1, and AKT2 are all negative regulators of p53 which express dominance over CTNNB1, DNAdamage, miR34, and NICD.
- NICD [cytosol]: level 1 if S_26 = 1 and not (S_19 = 1 or S_12 = 1 or S_24 = 1 or S_6 = 1 or S_1 = 1); otherwise 0
   inputs: miR34 [cytosol] (inhibits), p63 [cytosol] (inhibits), p73 [cytosol] (inhibits), ECM [extracellular] (activates), p53 [cytosol] (inhibits), miR200 [cytosol] (inhibits)
   ECM activates NICD. miR34, miR200, p53, p63, and p73 all express dominance over ECM and inhibit NICD.
- TWIST1 [cytosol]: level 1 if S_4 = 1 or S_13 = 1 or S_30 = 1; otherwise 0
   inputs: SNAI1 [cytosol] (activates), CTNNB1 [cytosol] (activates), NICD [cytosol] (activates)
   SNAI1, NICD, and CTNNB1 all activate TWIST1.
- p21 [cytosol]: level 1 if S_8 = 1 and not (S_21 = 1 or S_16 = 1) or S_19 = 1 and not (S_21 = 1 or S_16 = 1) or S_24 = 1 and not (S_21 = 1 or S_16 = 1) or S_12 = 1 and not (S_21 = 1 or S_16 = 1) or S_5 = 1 and S_13 = 1 and not (S_21 = 1 or S_16 = 1); otherwise 0
   inputs: AKT2 [cytosol] (activates), p63 [cytosol] (activates), SMAD [cytosol] (activates), p73 [cytosol] (activates), AKT1 [cytosol] (inhibits), ERK [cytosol] (inhibits), p53 [cytosol] (activates), NICD [cytosol] (activates)
   AKT2, p73, p63, and p53 all upregulate p21. SMAD also activates p21 in the presence of NICD. ERK and AKT1 are negative regulators of p21 which express dominance over SMAD, AKT2, p53, p63, and p73.
- ERK [cytosol]: level 1 if S_5 = 1 and not (S_21 = 1) or S_31 = 1 and not (S_21 = 1) or S_18 = 1 and not (S_21 = 1) or S_13 = 1 and not (S_21 = 1); otherwise 0
   inputs: SMAD [cytosol] (activates), CDH2 [cytosol] (activates), GF [cytosol] (activates), AKT1 [cytosol] (inhibits), NICD [cytosol] (activates)
   SMAD, CDH2, GF, and NICD are all positive regulators of ERK. AKT1 inhibits ERK and expresses dominance over SMAD, CDH2, GF, and NICD.
- Migration [cytosol]: level 1 if S_20 = 1 and S_7 = 1 and S_8 = 1 and S_32 = 1 and S_16 = 1 and not (S_21 = 1 or S_6 = 1 or S_19 = 1); otherwise 0
   inputs: EMT [cytosol] (activates), AKT2 [cytosol] (activates), VIM [cytosol] (activates), p63 [cytosol] (inhibits), Invasion [cytosol] (activates), AKT1 [cytosol] (inhibits), ERK [cytosol] (activates), miR200 [cytosol] (inhibits)
   VIM activates Migration in conjunction with Invasion, EMT, ERK, and AKT2. AKT1, miR200, and p63 are all negative regulators of Migration which express dominance over VIM.
- CDH2 [cytosol]: level 1 if S_14 = 1; otherwise 0
   inputs: TWIST1 [cytosol] (activates)
   TWIST1 is a positive regulator of CDH2.
- p63 [cytosol]: level 1 if S_28 = 1 and not (S_23 = 1 or S_21 = 1 or S_12 = 1 or S_8 = 1 or S_13 = 1); otherwise 0
   inputs: AKT2 [cytosol] (inhibits), miR203 [cytosol] (inhibits), AKT1 [cytosol] (inhibits), DNAdamage [extracellular] (activates), p53 [cytosol] (inhibits), NICD [cytosol] (inhibits)
   p63 is activated by DNAdamage. AKT1, AKT2, miR203, NICD, and p53 are all inhibitors of p63 which express dominance over DNAdamage.
- VIM [cytosol]: level 1 if S_30 = 1 or S_10 = 1; otherwise 0
   inputs: ZEB2 [cytosol] (activates), CTNNB1 [cytosol] (activates)
   VIM is upregulated by both CTNNB1 and ZEB2.
- AKT1 [cytosol]: level 1 if S_30 = 1 and (S_31 = 1 or S_13 = 1 or S_18 = 1 or S_3 = 1) and not (S_25 = 1 or S_1 = 1 or S_12 = 1); otherwise 0
   inputs: TGFbeta [cytosol] (activates), miR34 [cytosol] (inhibits), CDH1 [cytosol] (inhibits), CDH2 [cytosol] (activates), GF [cytosol] (activates), CTNNB1 [cytosol] (activates), p53 [cytosol] (inhibits), NICD [cytosol] (activates)
   CTNNB1 activates AKT1 in the presence of either CDH2, GF, TGFbeta, or NICD. CDH1, p53, and miR34 are all negative regulators of AKT1 which express dominance over CTNNB1.
- Apoptosis [cytosol]: level 1 if S_1 = 1 and not (S_10 = 1 or S_21 = 1 or S_16 = 1) or S_6 = 1 and not (S_10 = 1 or S_21 = 1 or S_16 = 1) or S_12 = 1 and not (S_10 = 1 or S_21 = 1 or S_16 = 1) or S_24 = 1 and not (S_10 = 1 or S_21 = 1 or S_16 = 1) or S_19 = 1 and not (S_10 = 1 or S_21 = 1 or S_16 = 1); otherwise 0
   inputs: miR34 [cytosol] (activates), ZEB2 [cytosol] (inhibits), p63 [cytosol] (activates), p73 [cytosol] (activates), AKT1 [cytosol] (inhibits), ERK [cytosol] (inhibits), p53 [cytosol] (activates), miR200 [cytosol] (activates)
   p53, p63, p73, miR200, and miR34 are all activators of Apoptosis. ERK, AKT1, and ZEB2 are inhibitors of Apoptosis which express dominance over p53, p63, p73, miR200, and miR34.
- miR203 [cytosol]: level 1 if S_12 = 1 and not (S_9 = 1 or S_10 = 1 or S_4 = 1); otherwise 0
   inputs: ZEB2 [cytosol] (inhibits), SNAI1 [cytosol] (inhibits), p53 [cytosol] (activates), ZEB1 [cytosol] (inhibits)
   miR203 is activated by p53. SNAI1, ZEB1, and ZEB2 all inhibit miR203 and express dominance over p53.
- p73 [cytosol]: level 1 if S_28 = 1 and not (S_9 = 1 or S_21 = 1 or S_8 = 1 or S_12 = 1); otherwise 0
   inputs: AKT2 [cytosol] (inhibits), AKT1 [cytosol] (inhibits), DNAdamage [extracellular] (activates), p53 [cytosol] (inhibits), ZEB1 [cytosol] (inhibits)
   DNAdamage upregulates p73. AKT1, AKT2, p53, and ZEB1 are all inhibitors of p73 which express dominance over DNAdamage.
- CDH1 [cytosol]: level 1 if not (S_8 = 1 or S_4 = 1 or S_9 = 1 or S_14 = 1 or S_10 = 1 or S_29 = 1); otherwise 0
   inputs: TWIST1 [cytosol] (inhibits), ZEB2 [cytosol] (inhibits), AKT2 [cytosol] (inhibits), SNAI1 [cytosol] (inhibits), SNAI2 [cytosol] (inhibits), ZEB1 [cytosol] (inhibits)
   AKT2, SNAI1, ZEB1, ZEB2, SNAI2, and TWIST1 all inhibit CDH1.
- Metastasis [cytosol]: level 1 if S_17 = 1; otherwise 0
   inputs: Migration [cytosol] (activates)
   Migration is a positive regulator of Metastasis.
- SNAI2 [cytosol]: level 1 if S_13 = 1 and not (S_23 = 1 or S_6 = 1 or S_12 = 1) or S_30 = 1 and not (S_23 = 1 or S_6 = 1 or S_12 = 1) or S_14 = 1 and not (S_23 = 1 or S_6 = 1 or S_12 = 1); otherwise 0
   inputs: TWIST1 [cytosol] (activates), miR203 [cytosol] (inhibits), CTNNB1 [cytosol] (activates), p53 [cytosol] (inhibits), miR200 [cytosol] (inhibits), NICD [cytosol] (activates)
   CTNNB1, NICD, and TWIST1 activate SNAI2. p53, miR203, and miR200 are inhibitors of SNAI2 which express dominance over TWIST1, NICD, and CTNNB1.
- CTNNB1 [cytosol]: level 1 if not (S_25 = 1 or S_1 = 1 or S_6 = 1 or S_19 = 1 or S_2 = 1 or S_12 = 1 or S_21 = 1 or S_18 = 1); otherwise 0
   inputs: miR34 [cytosol] (inhibits), CDH1 [cytosol] (inhibits), p63 [cytosol] (inhibits), CDH2 [cytosol] (inhibits), AKT1 [cytosol] (inhibits), DKK1 [cytosol] (inhibits), p53 [cytosol] (inhibits), miR200 [cytosol] (inhibits)
   DKK1, p53, AKT1, miR34, miR200, CDH1, CDH2 and p63 are all negative regulators of CTNNB1.
- GF [cytosol]: level 1 if S_18 = 1 and not (S_25 = 1) or S_31 = 1 and not (S_25 = 1); otherwise 0
   inputs: CDH1 [cytosol] (inhibits), CDH2 [cytosol] (activates), GF [cytosol] (activates)
   GF and CDH2 activate GF. CDH1 is a negative regulator of GF which expresses dominance over both GF and CDH2.
- Invasion [cytosol]: level 1 if S_30 = 1 or S_5 = 1 and S_18 = 1; otherwise 0
   inputs: SMAD [cytosol] (activates), CDH2 [cytosol] (activates), CTNNB1 [cytosol] (activates)
   Invasion is actived by both CTNNB1 and SMAD in the presence of CDH2.